MNXR189826: Phosphoribosylpyrophosphate synthetase

Reaction: 5-phospho-alpha-D-ribose 1-diphosphate + 3 H(+) + AMP = alpha-D-ribofuranose 5-phosphate + ATP
Mass and charge balanced.
Compounds:
- 5-phospho-alpha-D-ribose 1-diphosphate (MNXM1104453; chebi:58017), C5H8O14P3, charge -5, SMILES O=P([O-])([O-])OC[C@H]1O[C@H](OP(=O)([O-])OP(=O)([O-])[O-])[C@H](O)[C@@H]1O
- H(+) (MNXM1; mnx:PROTON), H, charge 1, SMILES [H+]
- AMP (MNXM728294; chebi:456215), C10H12N5O7P, charge -2, SMILES NC1=NC=NC2=C1N=CN2[C@@H]1O[C@H](COP(=O)([O-])[O-])[C@@H](O)[C@H]1O
- alpha-D-ribofuranose 5-phosphate (MNXM1363910; chebi:18189), C5H11O8P, charge 0, SMILES O=P(O)(O)OC[C@H]1O[C@H](O)[C@H](O)[C@@H]1O
- ATP (MNXM3; chebi:30616), C10H12N5O13P3, charge -4, SMILES NC1=NC=NC2=C1N=CN2[C@@H]1O[C@H](COP(=O)([O-])OP(=O)([O-])OP(=O)([O-])[O-])[C@@H](O)[C@H]1O
EC numbers: 2.7.6.1 (ribose-phosphate diphosphokinase)

The same reaction in each source database:
- BiGG PRPPS (Phosphoribosylpyrophosphate synthetase): AMP C10H12N5O7P + H+ + 5-Phospho-alpha-D-ribose 1-diphosphate = ATP C10H12N5O13P3 + Alpha-D-Ribose 5-phosphate
- BiGG PRPPSig (Phosphoribosylpyrophosphate synthetase): AMP C10H12N5O7P + H+ + 5-Phospho-alpha-D-ribose 1-diphosphate = ATP C10H12N5O13P3 + Alpha-D-Ribose 5-phosphate
- BiGG RPDPK (Ribose-phosphate diphosphokinase, chloroplast): AMP C10H12N5O7P + H+ + 5-Phospho-alpha-D-ribose 1-diphosphate = ATP C10H12N5O13P3 + Alpha-D-Ribose 5-phosphate
- KEGG R01049 (ATP:D-ribose-5-phosphate diphosphotransferase): ATP + D-Ribose 5-phosphate <=> AMP + 5-Phospho-alpha-D-ribose 1-diphosphate
- Rhea 15609: D-ribose 5-phosphate + ATP = 5-phospho-alpha-D-ribose 1-diphosphate + AMP + H(+)
- ModelSEED rxn00770 (ATP:D-ribose-5-phosphate diphosphotransferase; 5-phosphoribose pyrophosphorylase; 5-phosphoribosyl-1-pyrophosphate synthetase; 5-phosphoribosyl-alpha-1-pyrophosphate synthetase; ATP:D-ribose-5-phosphate pyrophosphotransferase; PP-ribose P synthetase; PPRibP synthetase; PRPP synthetase; PRPPS; R01049; Ribose-Phosphate pyrophosphokinase; phosphoribosyl-diphosphate synthetase; phosphoribosylpyrophosphate synthase; phosphoribosylpyrophosphate synthetase; phosphoribosylpyrophosphatesynthetase; pyrophosphoribosylphosphate synthetase; ribophosphate pyrophosphokinase; ribose-5-phosphate pyrophosphokinase; ribose-phosphate diphosphokinase; ribose-phosphate pyrophosphokinase): ATP + ribose-5-phosphate = AMP + H+ + PRPP
- ModelSEED rxn15108 (ATP:D-ribose-5-phosphate diphosphotransferase; R01049; Ribose-phosphate diphosphokinase; phosphoribosylpyrophosphate synthetase): ATP + alpha-D-Ribose 5-phosphate = AMP + H+ + PRPP
- ModelSEED rxn33995 (Ribose-Phosphate pyrophosphokinase; 5-phosphoribose pyrophosphorylase; 5-phosphoribosyl-1-pyrophosphate synthetase; 5-phosphoribosyl-alpha-1-pyrophosphate synthetase; ATP:D-ribose-5-phosphate diphosphotransferase; ATP:D-ribose-5-phosphate pyrophosphotransferase; JM_Cre_380; PP-ribose P synthetase; PPRibP synthetase; PRPP synthetase; PRPPS; phosphoribosyl-diphosphate synthetase; phosphoribosylpyrophosphate synthase; phosphoribosylpyrophosphate synthetase; phosphoribosylpyrophosphatesynthetase; pyrophosphoribosylphosphate synthetase; ribophosphate pyrophosphokinase; ribose-5-phosphate pyrophosphokinase; ribose-phosphate diphosphokinase; ribose-phosphate pyrophosphokinase): ATP + ribose-5-phosphate = AMP + H+ + PRPP
- ModelSEED rxn35356 (Ribose-phosphate diphosphokinase, chloroplast; ATP:D-ribose-5-phosphate diphosphotransferase; R_RPDPK; Ribose-phosphate diphosphokinase; phosphoribosylpyrophosphate synthetase): ATP + alpha-D-Ribose 5-phosphate = AMP + H+ + PRPP
- ModelSEED rxn38273 (PRPPSYN-RXN.e; 5-phosphoribose pyrophosphorylase; 5-phosphoribosyl-1-pyrophosphate synthetase; 5-phosphoribosyl-alpha-1-pyrophosphate synthetase; ATP:D-ribose-5-phosphate diphosphotransferase; ATP:D-ribose-5-phosphate pyrophosphotransferase; PP-ribose P synthetase; PPRibP synthetase; PRPP synthetase; PRPPS; Ribose-Phosphate pyrophosphokinase; phosphoribosyl-diphosphate synthetase; phosphoribosylpyrophosphate synthase; phosphoribosylpyrophosphate synthetase; phosphoribosylpyrophosphatesynthetase; pyrophosphoribosylphosphate synthetase; ribophosphate pyrophosphokinase; ribose-5-phosphate pyrophosphokinase; ribose-phosphate diphosphokinase; ribose-phosphate pyrophosphokinase): ATP + ribose-5-phosphate = AMP + H+ + PRPP
